Participants:
- a cytidine in tRNA: GENERIC:13670; reactive part CMP residue (CHEBI:82748)
- S-adenosyl-L-methionine [S-adenosyl-L-methionine zwitterion]: CHEBI:59789; formula C15H23N6O5S, charge 1; SMILES C[S+](CC[C@H]([NH3+])C(=O)[O-])C[C@H]1O[C@@H](n2cnc3c(N)ncnc32)[C@H](O)[C@@H]1O
- an N(3)-methylcytidine in tRNA: GENERIC:15709; reactive part N(3)-methylcytidine 5'-phosphate residue (CHEBI:74894)
- S-adenosyl-L-homocysteine [S-adenosyl-L-homocysteine zwitterion]: CHEBI:57856; formula C14H20N6O5S, charge 0; SMILES Nc1ncnc2c1ncn2[C@@H]1O[C@H](CSCC[C@H]([NH3+])C(=O)[O-])[C@@H](O)[C@H]1O
- H(+) [hydron]: CHEBI:15378; formula H, charge 1; SMILES [H+]
Reaction SMILES (left to right): *O[C@H]1[C@@H](O)[C@H](N2C=CC(N)=NC2=O)O[C@@H]1COP(*)(=O)[O-].C[S+](CC[C@H]([NH3+])C(=O)[O-])C[C@H]1O[C@@H](N2C=NC3=C2N=CN=C3N)[C@H](O)[C@@H]1O>>*O[C@H]1[C@@H](O)[C@H](N2C=CC(=N)N(C)C2=O)O[C@@H]1COP(*)(=O)[O-].NC1=NC=NC2=C1N=CN2[C@@H]1O[C@H](CSCC[C@H]([NH3+])C(=O)[O-])[C@@H](O)[C@H]1O.[H+]
Status: approved, chemically balanced.

Literature: PMID:28655767

These participants make up RHEA:60908: a cytidine in tRNA + S-adenosyl-L-methionine = an N(3)-methylcytidine in tRNA + S-adenosyl-L-homocysteine + H(+)
Gene Ontology function: GO:0052735 tRNA (cytidine-N3)-methyltransferase activity
Specific form of: a cytidine in RNA + S-adenosyl-L-methionine = an N(3)-methylcytidine in RNA + S-adenosyl-L-homocysteine + H(+) (RHEA:60900)
General form of 3 reaction(s):
- cytidine(32) in tRNA(Ser) + S-adenosyl-L-methionine = N(3)-methylcytidine(32) in tRNA(Ser) + S-adenosyl-L-homocysteine + H(+) (RHEA:50956)
- cytidine(32) in tRNA(Thr) + S-adenosyl-L-methionine = N(3)-methylcytidine(32) in tRNA(Thr) + S-adenosyl-L-homocysteine + H(+) (RHEA:50960)
- cytidine(32) in tRNA(Arg)(CCU) + S-adenosyl-L-methionine = N(3)-methylcytidine(32) in tRNA(Arg)(CCU) + S-adenosyl-L-homocysteine + H(+) (RHEA:60912)
